Reaction: D-ribulose 5-phosphate (MNXM145) + L-glutamine (MNXM37) + dihydroxyacetone phosphate (MNXM77) = pyridoxal 5'-phosphate (MNXM161) + L-glutamate (MNXM741173)
Not balanced or not checked.

The same reaction in each source database:
- ModelSEED: L-Glutamine + Glycerone-phosphate + D-Ribulose5-phosphate = Pyridoxal phosphate + L-Glutamate

Names: RXNBWI-10.c
EC numbers: 2.4.2.-
Source identifiers: ModelSEED rxn38690
MetaNetX MNXR182539
